18-hydroxy-octadecanoyl-CoA (cpd32024) in ModelSEED biochemistry

formula C39H66N7O18P3S, charge -4, mass 1045.968; SMILES CC(C)(COP(=O)([O-])OP(=O)([O-])OC[C@H]1O[C@@H](n2cnc3c(N)ncnc32)[C@H](O)[C@@H]1OP(=O)([O-])[O-])[C@@H](O)C(=O)NCCC(=O)NCCSC(=O)CCCCCCCCCCCCCCCCCO; InChIKey WMNWNRKMANJLHY-LFZQUHGESA-J

Synonyms: 18-hydroxystearoyl-CoA; omega-hydroxy-octadecanoyl-coenzyme A; omega-hydroxystearoyl-CoA

MetaCyc CPD-17641

Formed in:
- ATP + CoA + 18-hydroxyoctadecanoate <=> PPi + AMP + 18-hydroxy-octadecanoyl-CoA (rxn43195)
Consumed in:
- 2 NADPH + 2 H+ + 18-hydroxy-octadecanoyl-CoA <=> 2 NADP + CoA + 1,18-octadecane-diol (rxn42300)